An enzyme

The enzyme described above: Deleted entry
EC 2.6.1.69
Class: Transferases > Transferring nitrogenous groups > Transaminases

Comment:
Deleted entry: N2-acetylornithine 5-transaminase. Enzyme is identical to EC 2.6.1.11, acetylornithine transaminase

History:
EC 2.6.1.69 created 1989, deleted 2004
